Reaction: UMP (MNXM1104823) + a lipid X (MNXM1562961) + 2 H(+) (MNXM1) = UDP-2-N,3-O-bis[(3R)-3-hydroxyacyl]-alpha-D-glucosamine (MNXM1563155) + H2O (WATER)
Mass and charge balanced.

The same reaction in each source database:
- MetaCyc: UDP-2-N,3-O-bis[(3R)-3-hydroxyacyl]-alpha-D-glucosamine + H2O => a lipid X + UMP + 2 H+

Names: UDP-2,3-diacylglucosamine diphosphatase
EC numbers: 3.6.1.54 (UDP-2,3-diacylglucosamine diphosphatase)
Source identifiers: MetaCyc RXN-22483
MetaNetX MNXR199337
